Regulon: Glycine regulon
Organism: Phenylobacterium zucineum HLK1
Source: RegPrecise 3
Regulator type: RNA regulatory element
Size: 4 genes in 1 operons
Method: comparative genomics reconstruction; positions are relative to the first gene's start codon
Biological process: Glycine metabolism
Effector: Glycine
Regulator family: RF00504
Regulog: Glycine - Caulobacterales

Regulated operons:
Operon gcvT-gcvH-gcvP1-gcvP2
  Element: GCCGACTCTCGCGGG... at -271 (score 42.4); GCTGATGAACGCTGG... at -173 (score 40.2)
  gcvT (PHZ_c0592): Aminomethyltransferase (glycine cleavage system T protein) (EC 2.1.2.10)
  gcvH (PHZ_c0591): Glycine cleavage system H protein
  gcvP1 (PHZ_c0590): Glycine dehydrogenase [decarboxylating] (glycine cleavage system P1 protein) (EC 1.4.4.2)
  gcvP2 (PHZ_c0589): Glycine dehydrogenase [decarboxylating] (glycine cleavage system P2 protein) (EC 1.4.4.2)
